# GEMM_RNA_motif regulon

Organism: Bacillus halodurans C-125
Source: RegPrecise 3
Regulator type: RNA regulatory element
Size: 3 genes in 1 operons
Method: comparative genomics reconstruction; positions are relative to the first gene's start codon

Regulated operons:
- BH0563-BH0564-mcp. Element: CTTGAAAAAGGCGAG... at -202 (score 46). Genes: BH0563: Hypothetical protein; BH0564: Hypothetical protein; mcp (BH0565): Methyl-accepting chemotaxis protein.

Biological process: Second messenger response
Effector: Cyclic diguanylate
Regulator family: RF01051
Regulog: GEMM_RNA_motif - Bacillales
